A KEGG ortholog group

Reactions catalysed
- D-Glucose + Levan <=> Sucrose + Levan (R05140)

Pathways
- Starch and sucrose metabolism (map00500)
- Metabolic pathways (map01100)
- Two-component system (map02020)

Functional classification
- KEGG Orthology (KO) > Brite Hierarchies > Protein families: metabolism > Glycosyltransferases
- Enzymes > 2. Transferases > 2.4  Glycosyltransferases > 2.4.1  Hexosyltransferases > 2.4.1.10  this ortholog
- Glycosyltransferases > Polysaccharide > Bacterial polysaccharide (excluding LPS)
- Glycosyltransferase reactions [br08203.html] > Other reactions

This ortholog is levansucrase.
KEGG ortholog K00692
Symbol: sacB
EC: 2.4.1.10

Genes in model organisms
- Bacillus subtilis subsp. subtilis 168: sacB

Cross-references
- GO: 0050053
- CAZy: GH68

References
- Steinmetz M et al. The DNA sequence of the gene for the secreted Bacillus subtilis enzyme levansucrase and its genetic control sites. Mol Gen Genet 200:220-8 (1985) PMID:2993818
- Meng G and Futterer K. Structural framework of fructosyl transfer in Bacillus subtilis levansucrase. Nat Struct Biol 10:935-41 (2003) doi:10.1038/nsb974
